Relations between molecules in a Homo sapiens pathway from Biofactoid.
Pathway Commons derived these pairs by rule from the database's reactions. Any PMIDs belong to those reactions, and may not test the pair.

- SRC controls phosphorylation of PRKAA2 [PMID 34673141].

Genes (2): PRKAA2, SRC

Pathway: SRC plays a specific role in the cross-talk between apoptosis and autophagy via phosphorylation of a novel regulatory site on AMPK.